# Cyclin D3-CDK4 complex
Organism: Mus musculus
Complex Portal accession: CPX-2077
Assembly: Heterodimer

Required for G1 to S phase transition of the mitotic cell cycle. Phosphorylation of Rb proteins by cyclin D:CDK4 complexes leads to their partial inactivation which allows transcription of E2F-controlled genes such as cyclin E1, which activates the downstream Cdk2 kinase. Complex formation enables substrate binding to the kinase, leads to a rearrangement of the catalytic site and exposes Thr-172 of CDK4 for phosphorylation and subsequent activation.

Gene Ontology: cyclin D3-CDK4 complex (GO:0097130); cyclin-dependent protein serine/threonine kinase activity (GO:0004693); G1/S transition of mitotic cell cycle (GO:0000082)

Components:
- Ccnd3 (G1/S-specific cyclin-D3, UniProt P30282), 1 copy
- Cdk4 (Cyclin-dependent kinase 4, UniProt P30285), 1 copy

EC: 2.7.11.22
Evidence: biological system reconstruction evidence based on orthology evidence used in manual assertion (ECO:0005544)